Pathway figure: Metabolic pathway of classic and non-classic androgens
Paper: 46,XX DSD Due to Androgen Excess in Monogenic Disorders of Steroidogenesis: Genetic, Biochemical, and Clinical Features. Federico Baronio, et al. Int J Mol Sci. 2019 Sep;20(18):4605. PMC6769793, F4
Automatic matches of the figure's words to Homo sapiens gene names (unchecked): CYP11A1, POR, HSD17B3, AKR1C3, HSD3B2, HSD3B1, CYP17A1, CYP11B1, HSD17B2, SRD5A1, HSD11B2, SRD5A2

Caption: The metabolic pathway of classic and non-classic androgens. The grey box indicates 11-oxygenated C19 steroids. The red, orange, and yellow boxes depict steroids with strong, mild, and weak androgenic activities, respectively. HSD17B3, 17β-hydroxysteroid dehydrogenase type 3; HSD3B2, 3β-hydroxysteroid dehydrogenase type 2; AKR1C3, aldo-keto reductase family 1 member C3; CYP11B1, cytochrome P450 11B1; HSD11B1, 11β-hydroxysteroid dehydrogenase type 1; HSD11B2, 11β-hydroxysteroid dehydrogenase type 2; HSD17B2, 17β-hydroxysteroid dehydrogenase type 2; SRD5A1, 5α-reductase type 1; SRD5A2, 5α-reductase type 2; Pregn, pregnenolone; 17-OHpregn, 17-OHpregnenolone; DHEA-S, dehydroepiandrosterone-sulfate; SULT2A1, sulfotransferase family 2A member 1; DHEA, dehydroepiandrosterone; Prog, progesterone; 17-OHP, 17-OH-progesterone; Δ4-A, Androstenedione; 11-OHΔ4A, 11β-hydroxyandrostenedione; 11-KΔ4A, 11-ketoandrostenedione; 11-OHT, 11β-hydroxytestosterone; 11-KT, 11-ketotestosterone; 5α-dione, 5α-androstanedione; DHT, dihydrotestosterone; 11-OHDHT, 11β-hydroxydihydrotestosterone; 11-KDHT, 11-ketodihydrotestosterone.
